ACVR1C (activin A receptor, type IC)
Signalling relations curated in SPIKE. Organism: Homo sapiens.

- Member of: TGFbR (family)